Curated chemical-gene interactions, Comparative Toxicogenomics Database (part 24 of 41)
Organism: Mus musculus

- [2,4,5,2',4',5'-hexachlorobiphenyl co-treated with the compound] results in increased expression of RETN protein (PMID 23618531)
- [bisphenol A co-treated with the compound] results in increased expression of RETN protein (PMID 23493373)
- fenugreek seed meal inhibits the reaction [the compound results in increased expression of RETN mRNA] (PMID 32768577)
- 3,4,3',4'-tetrachlorobiphenyl inhibits the reaction [the compound results in increased expression of RFK mRNA] (PMID 19467301)
- Rimonabant inhibits the reaction [the compound results in decreased expression of RFNG mRNA] (PMID 19030233)
- Rimonabant inhibits the reaction [the compound results in increased expression of RGS11 mRNA] (PMID 19030233)
- 3,4,3',4'-tetrachlorobiphenyl inhibits the reaction [the compound results in increased expression of RGS16 mRNA] (PMID 19467301)
- fenugreek seed meal inhibits the reaction [the compound results in increased expression of RHBDF2 mRNA] (PMID 32768577)
- 3,4,3',4'-tetrachlorobiphenyl inhibits the reaction [the compound results in increased expression of RHBDL1 mRNA] (PMID 19467301)
- 3,4,3',4'-tetrachlorobiphenyl inhibits the reaction [the compound results in increased expression of RHOBTB1 mRNA] (PMID 19467301)
- 3,4,3',4'-tetrachlorobiphenyl inhibits the reaction [the compound results in increased expression of RIOK2 mRNA] (PMID 19467301)
- 3,4,3',4'-tetrachlorobiphenyl inhibits the reaction [the compound results in increased expression of RNASE4 mRNA] (PMID 19467301)
- Rimonabant inhibits the reaction [the compound results in increased expression of RNF141 mRNA] (PMID 19030233)
- Rimonabant inhibits the reaction [the compound results in decreased expression of RNF185 mRNA] (PMID 19030233)
- Rimonabant inhibits the reaction [the compound results in increased expression of RNF19A mRNA] (PMID 19030233)
- Rimonabant inhibits the reaction [the compound results in increased expression of RNF2 mRNA] (PMID 19030233)
- Rimonabant inhibits the reaction [the compound results in increased expression of RNF6 mRNA] (PMID 19030233)
- torularhodin inhibits the reaction [the compound results in increased expression of ROCK1 protein] (PMID 36234935)
- [the compound co-treated with Dietary Sucrose] results in increased expression of RORC mRNA (PMID 28433925)
- Rimonabant inhibits the reaction [the compound results in decreased expression of RP9 mRNA] (PMID 19030233)
- Rimonabant inhibits the reaction [the compound results in decreased expression of RPF2 mRNA] (PMID 19030233)
- Rimonabant inhibits the reaction [the compound results in decreased expression of RPL18 mRNA] (PMID 19030233)
- Rimonabant inhibits the reaction [the compound results in decreased expression of RPL28 mRNA] (PMID 19030233)
- [the compound co-treated with Dietary Sucrose co-treated with 9,10-Dimethyl-1,2-benzanthracene] results in decreased expression of RPL34 protein (PMID 39910959)
- [the compound co-treated with Dietary Sucrose co-treated with 9,10-Dimethyl-1,2-benzanthracene] results in increased expression of RPL36A-PS1 protein (PMID 39910959)
- Rimonabant inhibits the reaction [the compound results in decreased expression of RPL41 mRNA] (PMID 19030233)
- [the compound co-treated with Dietary Sucrose co-treated with 9,10-Dimethyl-1,2-benzanthracene] results in decreased expression of RPL8 protein (PMID 39910959)
- [the compound co-treated with Dietary Sucrose] results in decreased expression of RPLP0 protein (PMID 39910959)
- [the compound co-treated with Dietary Sucrose] results in increased expression of RPLP1 protein (PMID 39910959)
- Rimonabant inhibits the reaction [the compound results in decreased expression of RPS10 mRNA] (PMID 19030233)
- torularhodin inhibits the reaction [the compound results in decreased expression of RPS10 protein] (PMID 36234935)
- Rimonabant inhibits the reaction [the compound results in decreased expression of RPS15 mRNA] (PMID 19030233)
- [the compound co-treated with perfluoro-n-nonanoic acid] results in decreased expression of RPS20 mRNA (PMID 33483757)
- [the compound co-treated with perfluorooctane sulfonic acid] results in decreased expression of RPS20 mRNA (PMID 33483757)
- nuciferine inhibits the reaction [the compound results in increased phosphorylation of RPS6 protein] (PMID 35755273)
- nuciferine inhibits the reaction [the compound results in increased phosphorylation of RPS6KB1 protein] (PMID 35755273)
- Rimonabant inhibits the reaction [the compound results in decreased expression of RPS8 mRNA] (PMID 19030233)
- Rimonabant inhibits the reaction [the compound results in increased expression of RRAS2 mRNA] (PMID 19030233)
- 3,4,3',4'-tetrachlorobiphenyl inhibits the reaction [the compound results in increased expression of RTEL1 mRNA] (PMID 19467301)
- Diethylhexyl Phthalate inhibits the reaction [[Streptozocin co-treated with the compound] results in decreased expression of RWDD2A mRNA] (PMID 33484791)
- [Streptozocin co-treated with the compound] results in decreased expression of RWDD2A mRNA (PMID 33484791)
- 3,4,3',4'-tetrachlorobiphenyl inhibits the reaction [the compound results in increased expression of RXRA mRNA] (PMID 19467301)
- Rimonabant inhibits the reaction [the compound results in decreased expression of RXRB mRNA] (PMID 19030233)
- Rimonabant inhibits the reaction [the compound results in increased expression of RYK mRNA] (PMID 19030233)
- the compound promotes the reaction [Lead results in decreased expression of S100A10 mRNA] (PMID 34742682)
- Lead promotes the reaction [the compound results in decreased expression of S100A10 mRNA] (PMID 34742682)
- [the compound co-treated with Choline deficiency] results in increased expression of S100A11 mRNA (PMID 29246445)
- [the compound co-treated with Dietary Sucrose co-treated with 9,10-Dimethyl-1,2-benzanthracene] results in decreased expression of S100A11 protein (PMID 39910959)
- [the compound co-treated with Dietary Sucrose co-treated with 9,10-Dimethyl-1,2-benzanthracene] results in decreased expression of S100A6 protein (PMID 39910959)
- [Streptozocin co-treated with the compound] results in increased expression of S100A8 mRNA (PMID 29127188)
- [the compound co-treated with Dietary Sucrose co-treated with 9,10-Dimethyl-1,2-benzanthracene] results in increased expression of S100A9 protein (PMID 39910959)
- [Methionine deficiency co-treated with Choline deficiency co-treated with the compound co-treated with cyanoginosin LR] results in increased expression of S100B protein (PMID 34416350)
- 3,4,3',4'-tetrachlorobiphenyl inhibits the reaction [the compound results in increased expression of S1PR5 mRNA] (PMID 19467301)
- Diethylhexyl Phthalate inhibits the reaction [[Streptozocin co-treated with the compound] results in increased expression of SAA1 mRNA] (PMID 33484791)
- Resveratrol inhibits the reaction [the compound affects the expression of SAA1 mRNA] (PMID 17086191)
- [Streptozocin co-treated with the compound] results in increased expression of SAA1 mRNA (PMID 33484791)
- [the compound co-treated with perfluorooctane sulfonic acid] results in decreased expression of SAA2 mRNA (PMID 33483757)
- Diethylhexyl Phthalate inhibits the reaction [[Streptozocin co-treated with the compound] results in increased expression of SAA2 mRNA] (PMID 33484791)
- Resveratrol inhibits the reaction [the compound affects the expression of SAA2 mRNA] (PMID 17086191)
- [Streptozocin co-treated with the compound] results in increased expression of SAA2 mRNA (PMID 33484791)
- [the compound co-treated with Choline deficiency] results in increased expression of SAA3 mRNA (PMID 29246445)
- Diethylhexyl Phthalate inhibits the reaction [[Streptozocin co-treated with the compound] results in increased expression of SAA3 mRNA] (PMID 33484791)
- [eicosapentaenoic acid ethyl ester co-treated with Sodium Cholate co-treated with the compound] results in increased expression of SAA3 mRNA (PMID 23665937)
- Resveratrol inhibits the reaction [the compound affects the expression of SAA3 mRNA] (PMID 17086191)
- [Streptozocin co-treated with the compound] results in increased expression of SAA3 mRNA (PMID 33484791)
- [the compound co-treated with Dietary Sucrose] results in increased expression of SAE1 protein (PMID 39910959)
- 3,4,3',4'-tetrachlorobiphenyl inhibits the reaction [the compound results in increased expression of SARDH mRNA] (PMID 19467301)
- 3,4,3',4'-tetrachlorobiphenyl inhibits the reaction [the compound results in increased expression of SBF2 mRNA] (PMID 19467301)
- [the compound co-treated with Dietary Sucrose] results in decreased expression of SC5D mRNA (PMID 28433925)
- 3,4,3',4'-tetrachlorobiphenyl inhibits the reaction [the compound results in increased expression of SCAMP1 mRNA] (PMID 19467301)
- [the compound co-treated with Dietary Sucrose] results in decreased expression of SCAP mRNA (PMID 28433925)
- [the compound co-treated with ganoderic acid A] affects the expression of SCAP mRNA (PMID 29852127)
- [the compound co-treated with Lovastatin] affects the expression of SCAP mRNA (PMID 29852127)
- Diethylhexyl Phthalate inhibits the reaction [[Streptozocin co-treated with the compound] results in increased expression of SCARA5 mRNA] (PMID 33484791)
- [Streptozocin co-treated with the compound] results in increased expression of SCARA5 mRNA (PMID 33484791)
- [the compound co-treated with Cholesterol] results in decreased expression of SCARB1 mRNA (PMID 18302760)
- [the compound co-treated with Rosiglitazone] results in decreased expression of SCARB1 mRNA (PMID 18276752)
- Losartan inhibits the reaction [[the compound co-treated with Cholesterol] results in decreased expression of SCARB1 mRNA] (PMID 18302760)
- [Oligosaccharides co-treated with the compound] results in increased expression of SCARB1 mRNA (PMID 28549616)
- [Oligosaccharides co-treated with the compound] results in increased expression of SCARB1 protein (PMID 28549616)
- propamocarb promotes the reaction [the compound results in increased expression of SCARB1 mRNA] (PMID 34426332)
- 3,4,3',4'-tetrachlorobiphenyl inhibits the reaction [the compound results in increased expression of SCARB2 mRNA] (PMID 19467301)
- [the compound co-treated with Choline deficiency] results in decreased expression of SCARNA6 mRNA (PMID 29246445)
- the compound promotes the reaction [testosterone 17 beta-cypionate results in increased expression of SCD mRNA] (PMID 29704577)
- testosterone 17 beta-cypionate promotes the reaction [the compound results in increased expression of SCD mRNA] (PMID 29704577)
- [2,4-Dinitrophenol co-treated with the compound] affects the expression of SCD1 mRNA (PMID 24872412)
- 7,14-dihydroxydocosa-4,8,10,12,16,19-hexaenoic acid inhibits the reaction [the compound results in increased expression of SCD1 protein] (PMID 29414781)
- acanthoic acid inhibits the reaction [the compound results in increased expression of SCD1 mRNA] (PMID 31421115)
- Coptidis rhizoma extract inhibits the reaction [the compound results in increased expression of SCD1 mRNA] (PMID 38103844)
- [the compound affects the susceptibility to Tetrachlorodibenzodioxin] which results in increased expression of SCD1 mRNA (PMID 28774668)
- [the compound co-treated with Dichlorodiphenyl Dichloroethylene] results in decreased expression of SCD1 mRNA (PMID 25541407)
- [the compound co-treated with Dietary Sucrose] results in increased expression of SCD1 mRNA (PMID 30722647)
- [the compound co-treated with ganoderic acid A] affects the expression of SCD1 mRNA (PMID 29852127)
- [the compound co-treated with Lovastatin] affects the expression of SCD1 mRNA (PMID 29852127)
- [the compound co-treated with Streptozocin] results in increased expression of SCD1 mRNA (PMID 29988851)
- [Dietary Sucrose co-treated with the compound co-treated with bisphenol A co-treated with Diethylhexyl Phthalate co-treated with Tetrachlorodibenzodioxin co-treated with 2,4,5,2',4',5'-hexachlorobiphenyl] results in increased expression of SCD1 mRNA (PMID 30722647)
- eicosapentaenoic acid ethyl ester inhibits the reaction [[Sodium Cholate co-treated with the compound] results in increased expression of SCD1 mRNA] (PMID 23665937)
- ginsenoside Re inhibits the reaction [the compound results in increased expression of SCD1 mRNA] (PMID 21971952)
- Glucagon analog inhibits the reaction [[the compound co-treated with Streptozocin] results in increased expression of SCD1 mRNA] (PMID 29988851)
- neohesperidin inhibits the reaction [the compound results in increased expression of SCD1 mRNA] (PMID 32759940)
- nuciferine inhibits the reaction [the compound results in increased expression of SCD1 mRNA] (PMID 35755273)
- [Rosiglitazone co-treated with the compound] results in increased expression of SCD1 mRNA (PMID 20065507)
- [Smoke co-treated with Methionine deficiency co-treated with Choline deficiency co-treated with the compound] results in decreased expression of SCD1 mRNA (PMID 31678261)
- [Sodium Cholate co-treated with the compound] results in increased expression of SCD1 mRNA (PMID 23665937)
- [Streptozocin co-treated with the compound] results in decreased expression of SCD1 mRNA (PMID 29127188)
- TRPV1 protein affects the reaction [the compound results in decreased expression of SCD1 mRNA] (PMID 31408376)
- Rimonabant inhibits the reaction [the compound results in decreased expression of SCD2 mRNA] (PMID 19030233)
- Rimonabant inhibits the reaction [the compound results in increased expression of SCOC mRNA] (PMID 19030233)
- [the compound co-treated with Dietary Sucrose] results in increased expression of SCP2 mRNA (PMID 28433925)
- [the compound co-treated with Dietary Sucrose] results in increased expression of SCYL1 protein (PMID 39910959)
- [the compound co-treated with Dietary Sucrose] results in decreased expression of SDF4 protein (PMID 39910959)
- obeticholic acid inhibits the reaction [the compound results in decreased expression of SDHA protein] (PMID 26655953)
- celastrol inhibits the reaction [the compound results in decreased expression of SDHB mRNA] (PMID 35679966)
- celastrol inhibits the reaction [the compound results in decreased expression of SDHB protein] (PMID 35679966)
- [the compound co-treated with Dietary Sucrose] results in increased expression of SDHB protein (PMID 39910959)
- Metformin inhibits the reaction [[Streptozocin co-treated with the compound] results in decreased expression of SDHB mRNA] (PMID 37337224)
- [Streptozocin co-treated with the compound] results in decreased expression of SDHB mRNA (PMID 37337224)
- tianhuang inhibits the reaction [[Streptozocin co-treated with the compound] results in decreased expression of SDHB mRNA] (PMID 37337224)
- 3,4,3',4'-tetrachlorobiphenyl inhibits the reaction [the compound results in increased expression of SDR16C6 mRNA] (PMID 19467301)
- [the compound co-treated with perfluoro-n-nonanoic acid] results in decreased expression of SDR9C7 mRNA (PMID 33483757)
- torularhodin inhibits the reaction [the compound results in decreased expression of SEC61B protein] (PMID 36234935)
- 3,4,3',4'-tetrachlorobiphenyl inhibits the reaction [the compound results in increased expression of SEC62 mRNA] (PMID 19467301)
- Rimonabant inhibits the reaction [the compound results in increased expression of SEC62 mRNA] (PMID 19030233)
- Rimonabant inhibits the reaction [the compound results in increased expression of SEC63 mRNA] (PMID 19030233)
- Sodium Selenite promotes the reaction [[Streptozocin co-treated with the compound] results in increased expression of SELENOP mRNA] (PMID 26522834)
- [Streptozocin co-treated with the compound] results in increased expression of SELENOP mRNA (PMID 26522834)
- [Tetrachlorodibenzodioxin co-treated with bisphenol A co-treated with 2,4,5,2',4',5'-hexachlorobiphenyl co-treated with Diethylhexyl Phthalate co-treated with the compound] results in decreased expression of SELENOP mRNA (PMID 23756648)
- Rimonabant inhibits the reaction [the compound results in increased expression of SEMA3C mRNA] (PMID 19030233)
- Rimonabant inhibits the reaction [the compound results in increased expression of SEPTIN2 mRNA] (PMID 19030233)
- Rimonabant inhibits the reaction [the compound results in decreased expression of SEPTIN6 mRNA] (PMID 19030233)
- 3,4,3',4'-tetrachlorobiphenyl inhibits the reaction [the compound results in increased expression of SERPINA3M mRNA] (PMID 19467301)
- [the compound co-treated with Choline deficiency] results in increased expression of SERPINA4-PS1 mRNA (PMID 29246445)
- [Streptozocin co-treated with the compound co-treated with Diethylhexyl Phthalate] results in decreased expression of SERPINA4-PS1 mRNA (PMID 33484791)
- [the compound co-treated with Dietary Sucrose] results in decreased expression of SERPINA6 protein (PMID 39910959)
- [propiconazole affects the susceptibility to the compound] which affects the expression of SERPINB1A mRNA (PMID 39718591)
- Rimonabant inhibits the reaction [the compound results in increased expression of SERPINB6A mRNA] (PMID 19030233)
- 3,4,3',4'-tetrachlorobiphenyl inhibits the reaction [the compound results in increased expression of SERPIND1 mRNA] (PMID 19467301)
- Cadmium promotes the reaction [the compound results in increased expression of SERPINE1 protein] (PMID 34875320)
- Cannabidiol analog promotes the reaction [the compound results in increased expression of SERPINE1 protein] (PMID 30382123)
- [the compound co-treated with 2-chloro-N-(4-chlorobiphenyl-2-yl)nicotinamide co-treated with Captan co-treated with Chlorpyrifos co-treated with thiacloprid co-treated with Thiophanate co-treated with Ziram] results in increased expression of SERPINE1 mRNA (PMID 32745781)
- [the compound co-treated with Streptozocin] results in increased expression of SERPINE2 protein (PMID 27097221)
- Rosuvastatin Calcium inhibits the reaction [[the compound co-treated with Streptozocin] results in increased expression of SERPINE2 protein] (PMID 27097221)
- sarpogrelate inhibits the reaction [[the compound co-treated with Streptozocin] results in increased expression of SERPINE2 protein] (PMID 27097221)
- 3,4,3',4'-tetrachlorobiphenyl inhibits the reaction [the compound results in increased expression of SERPING1 mRNA] (PMID 19467301)
- the compound promotes the reaction [Lead results in increased expression of SERPING1 mRNA] (PMID 34742682)
- Lead promotes the reaction [the compound results in increased expression of SERPING1 mRNA] (PMID 34742682)
- Rimonabant inhibits the reaction [the compound results in increased expression of SESTD1 mRNA] (PMID 19030233)
- 3,4,3',4'-tetrachlorobiphenyl inhibits the reaction [the compound results in increased expression of SETD4 mRNA] (PMID 19467301)
- Rimonabant inhibits the reaction [the compound results in decreased expression of SGTA mRNA] (PMID 19030233)
- Rimonabant inhibits the reaction [the compound results in increased expression of SH3BGRL mRNA] (PMID 19030233)
- 3,4,3',4'-tetrachlorobiphenyl inhibits the reaction [the compound results in increased expression of SHB mRNA] (PMID 19467301)
- [the compound co-treated with Dietary Sucrose] results in decreased expression of SIGMAR1 mRNA (PMID 28433925)
- Rimonabant inhibits the reaction [the compound results in increased expression of SIPA1L1 mRNA] (PMID 19030233)
- 2-(2,5-difluorophenyl)-5-(2-(methylsulfonyl)-2,6-dihydropyrrolo(3,4-c)pyrazol-5(4H)-yl)tetrahydro-2H-pyran-3-amine inhibits the reaction [the compound results in decreased expression of SIRT1 protein] (PMID 34533252)
- acanthoic acid inhibits the reaction [the compound results in decreased expression of SIRT1 protein] (PMID 31421115)
- [the compound co-treated with bisphenol A co-treated with Cholesterol] results in decreased expression of SIRT1 protein (PMID 33239236)
- [the compound co-treated with Streptozocin] results in decreased expression of SIRT1 mRNA (PMID 33812996)
- [Dietary Sucrose co-treated with the compound] results in increased oxidation of and results in decreased activity of SIRT1 protein (PMID 24451382)
- Metformin inhibits the reaction [[Streptozocin co-treated with the compound] results in decreased expression of SIRT1 protein] (PMID 37337224)
- [Particulate Matter co-treated with the compound] results in decreased expression of SIRT1 protein (PMID 37994397)
- Quercetin inhibits the reaction [the compound results in decreased expression of SIRT1 mRNA] (PMID 24025686)
- Quercetin inhibits the reaction [the compound results in decreased expression of SIRT1 protein] (PMID 24025686, 24465016)
- [Resveratrol co-treated with the compound] results in increased expression of SIRT1 mRNA (PMID 24985011)
- Resveratrol inhibits the reaction [[the compound co-treated with bisphenol A co-treated with Cholesterol] results in decreased expression of SIRT1 protein] (PMID 33239236)
- Resveratrol inhibits the reaction [the compound results in decreased expression of SIRT1 mRNA] (PMID 24812660)
- SIRT1 gene mutant form inhibits the reaction [cobaltiprotoporphyrin inhibits the reaction [the compound results in increased expression of TNF mRNA]] (PMID 26026874)
- SIRT1 gene mutant form results in increased susceptibility to the compound (PMID 26026874)
- SIRT1 protein results in decreased susceptibility to the compound (PMID 24442997)
- [Streptozocin co-treated with the compound] results in decreased expression of SIRT1 mRNA (PMID 37337224)
- [Streptozocin co-treated with the compound] results in decreased expression of SIRT1 protein (PMID 37337224)
- tianhuang inhibits the reaction [[Streptozocin co-treated with the compound] results in decreased expression of SIRT1 mRNA] (PMID 37337224)
- tianhuang inhibits the reaction [[Streptozocin co-treated with the compound] results in decreased expression of SIRT1 protein] (PMID 37337224)
- Melatonin inhibits the reaction [[Particulate Matter co-treated with the compound] results in decreased expression of SIRT3 protein] (PMID 37994397)
- [Particulate Matter co-treated with the compound] results in decreased expression of SIRT3 protein (PMID 37994397)
- SIRT3 protein promotes the reaction [Melatonin inhibits the reaction [[Particulate Matter co-treated with the compound] results in increased acetylation of TP53 protein]] (PMID 37994397)
- SIRT6 protein affects the reaction [the compound results in increased expression of SOD2 protein] (PMID 35798905)
- Oligosaccharides inhibits the reaction [the compound results in increased expression of SLC10A1 mRNA] (PMID 28549616)
- [the compound co-treated with perfluoro-n-nonanoic acid] results in decreased expression of SLC10A2 mRNA (PMID 33483757)
- [the compound co-treated with Streptozocin] results in increased expression of SLC10A2 mRNA (PMID 29382564)
- 3,4,3',4'-tetrachlorobiphenyl inhibits the reaction [the compound results in increased expression of SLC12A6 mRNA] (PMID 19467301)
- Diethylhexyl Phthalate inhibits the reaction [[Streptozocin co-treated with the compound] results in increased expression of SLC13A5 mRNA] (PMID 33484791)
- [Streptozocin co-treated with the compound] results in increased expression of SLC13A5 mRNA (PMID 33484791)
- 3,4,3',4'-tetrachlorobiphenyl inhibits the reaction [the compound results in increased expression of SLC16A10 mRNA] (PMID 19467301)
- 3,4,3',4'-tetrachlorobiphenyl inhibits the reaction [the compound results in increased expression of SLC16A12 mRNA] (PMID 19467301)
- [the compound co-treated with 2-chloro-N-(4-chlorobiphenyl-2-yl)nicotinamide co-treated with Captan co-treated with Chlorpyrifos co-treated with thiacloprid co-treated with Thiophanate co-treated with Ziram] results in increased expression of SLC16A2 mRNA (PMID 32745781)
- [the compound co-treated with Choline deficiency] results in increased expression of SLC17A4 mRNA (PMID 29246445)
- 3,4,3',4'-tetrachlorobiphenyl inhibits the reaction [the compound results in increased expression of SLC1A2 mRNA] (PMID 19467301)
- [Streptozocin co-treated with the compound co-treated with Diethylhexyl Phthalate] results in increased expression of SLC22A29 mRNA (PMID 33484791)
- 3,4,3',4'-tetrachlorobiphenyl inhibits the reaction [the compound results in increased expression of SLC22A5 mRNA] (PMID 19467301)
- [the compound co-treated with perfluoro-n-nonanoic acid] results in decreased expression of SLC22A7 mRNA (PMID 33483757)
- Resveratrol inhibits the reaction [the compound affects the expression of SLC22A7 mRNA] (PMID 17086191)
- 3,4,3',4'-tetrachlorobiphenyl inhibits the reaction [the compound results in increased expression of SLC25A13 mRNA] (PMID 19467301)
- 3,4,3',4'-tetrachlorobiphenyl inhibits the reaction [the compound results in increased expression of SLC25A20 mRNA] (PMID 19467301)
- 3,4,3',4'-tetrachlorobiphenyl inhibits the reaction [the compound results in increased expression of SLC25A32 mRNA] (PMID 19467301)
- 3,4,3',4'-tetrachlorobiphenyl inhibits the reaction [the compound results in increased expression of SLC25A47 mRNA] (PMID 19467301)
- 3,4,3',4'-tetrachlorobiphenyl inhibits the reaction [the compound results in increased expression of SLC25A51 mRNA] (PMID 19467301)
- [the compound co-treated with perfluoro-n-nonanoic acid] results in increased expression of SLC27A1 mRNA (PMID 33483757)
- [the compound co-treated with perfluorooctane sulfonic acid] results in increased expression of SLC27A1 mRNA (PMID 32979393, 33483757)
- [perfluorooctane sulfonic acid co-treated with the compound co-treated with Dietary Carbohydrates] results in increased expression of SLC27A1 mRNA (PMID 32991729)
- 3,4,3',4'-tetrachlorobiphenyl inhibits the reaction [the compound results in increased expression of SLC27A2 mRNA] (PMID 19467301)
- [the compound co-treated with perfluorooctane sulfonic acid] results in increased expression of SLC27A2 mRNA (PMID 32979393)
- perfluorooctane sulfonic acid promotes the reaction [the compound results in increased expression of SLC27A2 protein] (PMID 32979393)
- alisol B inhibits the reaction [[the compound co-treated with Carbon Tetrachloride] results in increased expression of SLC27A4 mRNA] (PMID 35745142)
- [the compound co-treated with Carbon Tetrachloride] results in increased expression of SLC27A4 mRNA (PMID 35745142)
- [Dietary Sucrose co-treated with the compound co-treated with bisphenol A co-treated with Diethylhexyl Phthalate co-treated with Tetrachlorodibenzodioxin co-treated with 2,4,5,2',4',5'-hexachlorobiphenyl] results in decreased expression of SLC27A4 mRNA (PMID 30722647)
- torularhodin inhibits the reaction [the compound results in increased expression of SLC27A4 protein] (PMID 36234935)
- 3,4,3',4'-tetrachlorobiphenyl inhibits the reaction [the compound results in increased expression of SLC27A5 mRNA] (PMID 19467301)
- [the compound co-treated with Streptozocin] results in decreased expression of SLC27A5 mRNA (PMID 29382564)
- torularhodin inhibits the reaction [the compound results in increased expression of SLC27A5 protein] (PMID 36234935)
- Dibutyl Phthalate promotes the reaction [[Streptozocin co-treated with the compound] results in decreased expression of SLC2A2 protein] (PMID 29526571)
- [the compound co-treated with Dietary Sucrose] results in decreased expression of SLC2A2 protein (PMID 19214135)
- [the compound co-treated with Streptozocin] results in decreased expression of SLC2A2 mRNA (PMID 33359794)
- [the compound co-treated with Tetrachlorodibenzodioxin] results in decreased expression of SLC2A2 mRNA (PMID 27713108)
- ginsenoside Rh4 inhibits the reaction [[the compound co-treated with Streptozocin] results in decreased expression of SLC2A2 mRNA] (PMID 33359794)
- L 783281 inhibits the reaction [Dibutyl Phthalate promotes the reaction [[Streptozocin co-treated with the compound] results in decreased expression of SLC2A2 protein]] (PMID 29526571)
- [Streptozocin co-treated with the compound] results in decreased expression of SLC2A2 protein (PMID 29526571)
- [decabromobiphenyl ether co-treated with the compound] affects the expression of SLC2A4 mRNA (PMID 30468867)
- Dichlorodiphenyl Dichloroethylene inhibits the reaction [the compound results in decreased expression of SLC2A4 mRNA] (PMID 25541407)
- [Dietary Sugars co-treated with the compound co-treated with Streptozocin] results in decreased expression of SLC2A4 protein (PMID 31743741)
- Diethylhexyl Phthalate promotes the reaction [[Streptozocin co-treated with the compound] results in decreased expression of SLC2A4 protein] (PMID 33484791)
- hexabromocyclododecane promotes the reaction [the compound results in decreased expression of SLC2A4 mRNA] (PMID 24398136)
- [INT 131 co-treated with the compound co-treated with Dietary Sugars] results in increased expression of SLC2A4 mRNA (PMID 28611668)
- Metformin inhibits the reaction [[Dietary Sugars co-treated with the compound co-treated with Streptozocin] results in decreased expression of SLC2A4 protein] (PMID 31743741)
- Quercetin inhibits the reaction [the compound results in decreased expression of SLC2A4 mRNA] (PMID 24465016)
- Resveratrol inhibits the reaction [the compound results in decreased expression of SLC2A4 mRNA] (PMID 24812660)
- Rimonabant inhibits the reaction [the compound results in decreased expression of SLC2A4 mRNA] (PMID 19030233)
- rutamarin promotes the reaction [the compound results in increased expression of SLC2A4 mRNA] (PMID 22384078)
- [Streptozocin co-treated with the compound] results in decreased expression of SLC2A4 protein (PMID 33484791)
- [the compound co-treated with perfluorooctane sulfonic acid] results in increased expression of SLC2A5 mRNA (PMID 33483757)

Compound: Dietary Fats (MeSH D004041)
